MNXR109180: R04872

Reaction: isopenicillin N (MNXM1192) + 2 H2O (WATER) = N-[(5S)-5-amino-5-carboxypentanoyl]-L-cysteinyl-D-valine (MNXM1758) + O2 (MNXM735438)
Mass and charge balanced.
EC numbers: 1.21.3.1 (isopenicillin-N synthase)

The same reaction in each source database:
- KEGG R04872: delta-(L-2-Aminoadipyl)-L-cysteinyl-D-valine + Oxygen <=> Isopenicillin N + 2 H2O
- MetaCyc 1.21.3.1-RXN: dioxygen + N-[(5S)-5-amino-5-carboxypentanoyl]-L-cysteinyl-D-valine => 2 H2O + isopenicillin N
- Rhea 22428: N-[(5S)-5-amino-5-carboxypentanoyl]-L-cysteinyl-D-valine + O2 = isopenicillin N + 2 H2O
- SABIO-RK 4514: O2 + delta(L-2-Aminoadipyl)-L-cysteinyl-D-valine = 2 H2O + Isopenicillin N
- ModelSEED rxn03327 (R04872; N-[(5S)-5-amino-5-carboxypentanoyl]-L-cysteinyl-D-valine:oxygen oxidoreductase (cyclizing); isopenicillin N synthetase; isopenicillin-N synthase): O2 + ACV = 2 H2O + Isopenicillin N
